Cep131 (MGI:MGI:107440)
GO-CAM causal activity model. Organism: Mus musculus.

Annotated activities:
- Cep131 acts causally upstream of or within sperm axoneme assembly (occurs in cauda epididymis) [mutant phenotype: PMID 24415959]
- Cep131 acts causally upstream of or within sperm axoneme assembly (occurs in testis) [mutant phenotype: PMID 24415959]
- Cep131 acts causally upstream of or within non-motile cilium assembly (occurs in fibroblast) [mutant phenotype: PMID 24415959]
- Cep131 acts causally upstream of or within intraciliary transport (occurs in cauda epididymis) [mutant phenotype: PMID 24415959]
- Cep131 acts causally upstream of or within intraciliary transport (occurs in testis) [mutant phenotype: PMID 24415959]
- Cep131 acts causally upstream of or within intramanchette transport (occurs in spermatid; occurs in testis) [mutant phenotype: PMID 24415959]
- Cep131 acts causally upstream of or within manchette assembly (occurs in testis; occurs in spermatid) [mutant phenotype: PMID 24415959]
- Cep131 acts causally upstream of or within spermatid development (occurs in testis) [mutant phenotype: PMID 24415959]
- Cep131 acts causally upstream of or within spermatid development (occurs in spermatid) [expression pattern: PMID 8529672]
Other statements:
- Cep131 (located in acrosomal vesicle (part of spermatid; part of testis)) [direct assay: PMID 24415959]
- Cep131 (located in centriolar satellite (part of fibroblast)) [direct assay: PMID 24415959]
- Cep131 (located in ciliary transition zone (part of fibroblast)) [direct assay: PMID 24415959]
- Cep131 (located in sperm head-tail coupling apparatus (part of spermatid; part of testis)) [direct assay: PMID 24415959]